Target: OR2B11
Organism: Homo sapiens
Identifier: Q5JQS5
Protein name: Olfactory receptor 2B11

Regulation collected from pathway and interaction resources:
Small molecules without a cited paper, each acts on OR2B11: 6450551 [CancerDrugsDB]

Intercellular roles and location: cell surface, extracellular, plasma membrane, plasma membrane transmembrane, receptor, transmembrane